Sst (MGI:MGI:98326)
Organism: Mus musculus
Type: Gene Ontology causal activity model

Annotated activities:
- Sst acts causally upstream of or within regulation of cell migration [direct assay: PMID 11780120]
Other statements:
- Sst (located in extracellular region) [direct assay: PMID 17928203]